Organism: Oryctolagus cuniculus
Source: iPTMnet
Note: the organism is that of the substrates

Substrates (phosphorylation sites) (1):
- MAPKAPK2 (MAPK activated protein kinase 2): T300 (UniProt); PMID 1327754

Enzyme: MAPK14
